2-Oxopent-4-enoate metabolism 2 (PW002035)

Organism: Escherichia coli K-12 MG1655
Source: ECMDB

Proteins
2,3-dihydroxyphenylpropionate/2,3-dihydroxicinnamic acid 1,2-dioxygenase (mhpB, b0348, P0ABR9); 2-hydroxy-6-oxononadienedioate/2-hydroxy-6-oxononatrienedioate hydrolase (mhpC, b0349, P77044); 2-keto-4-pentenoate hydratase (mhpD, b0350, P77608); 3-(3-hydroxy-phenyl)propionate/3-hydroxycinnamic acid hydroxylase (mhpA, b0347, P77397); 3-phenylpropionate-dihydrodiol/cinnamic acid-dihydrodiol dehydrogenase (hcaB, b2541, P0CI31); 3-phenylpropionate/cinnamic acid dioxygenase ferredoxin subunit (hcaC, b2540, P0ABW0); 3-phenylpropionate/cinnamic acid dioxygenase ferredoxin--NAD(+) reductase component (hcaD, b2542, P77650); 3-phenylpropionate/cinnamic acid dioxygenase subunit alpha (hcaE, b2538, P0ABR5); 3-phenylpropionate/cinnamic acid dioxygenase subunit beta (hcaF, b2539, Q47140); 4-hydroxy-2-oxovalerate aldolase (mhpE, b0352, P51020); Acetaldehyde dehydrogenase (mhpF, b0351, P77580); Acetolactate synthase isozyme 1 large subunit (ilvB, b3671, P08142); Acetolactate synthase isozyme 1 small subunit (ilvN, b3670, P0ADF8); Acetolactate synthase isozyme 2 large subunit (ilvG, b4488, P00892); Acetolactate synthase isozyme 2 small subunit (ilvM, b3769, P0ADG1); Acetolactate synthase isozyme 3 large subunit (ilvI, b0077, P00893); Acetolactate synthase isozyme 3 small subunit (ilvH, b0078, P00894)

Metabolites
2-Acetolactate; 2-Hydroxy-2,4-pentadienoate; 2-Hydroxy-3-(4-hydroxyphenyl)propenoic acid; 2-Hydroxy-6-ketononatrienedioate; 3-(2,3-Dihydroxyphenyl)propionic acid; 3-(3-Hydroxyphenyl)propanoic acid; 3-Hydroxycinnamic acid; 4-Hydroxy-2-oxopentanoate; Acetaldehyde; Acetyl-CoA; Carbon dioxide; Cis-3-(3-carboxyethyl)-3,5-cyclohexadiene-1,2-diol; Coenzyme A; Fumaric acid; Hydrogen ion; Iron; NAD; NADH; Oxygen; Pyruvic acid; Succinic acid; Water; trans-Cinnamic acid

Reactions of these enzymes among the pathway's metabolites
1. NAD + Hydrogen ion <=> NADH (R05875); enzyme: 3-phenylpropionate/cinnamic acid dioxygenase ferredoxin--NAD(+) reductase component (hcaD)
2. 3-Hydroxycinnamic acid + Hydrogen ion + NADH + Oxygen => NAD + Water + 2-Hydroxy-3-(4-hydroxyphenyl)propenoic acid; enzyme: 3-(3-hydroxy-phenyl)propionate/3-hydroxycinnamic acid hydroxylase (mhpA)
3. 2-Hydroxy-3-(4-hydroxyphenyl)propenoic acid + Oxygen => Hydrogen ion + 2-Hydroxy-6-ketononatrienedioate; enzyme: 2,3-dihydroxyphenylpropionate/2,3-dihydroxicinnamic acid 1,2-dioxygenase (mhpB)
4. 2-Hydroxy-6-ketononatrienedioate + Water => Hydrogen Ion + Fumaric acid + 2-Hydroxy-2,4-pentadienoate; enzyme: 2-hydroxy-6-oxononadienedioate/2-hydroxy-6-oxononatrienedioate hydrolase (mhpC)
5. trans-Cinnamic acid + Hydrogen Ion + Oxygen + NADH => Cis-3-(3-carboxyethyl)-3,5-cyclohexadiene-1,2-diol + NAD; enzyme: 3-phenylpropionate/cinnamic acid dioxygenase ferredoxin subunit (hcaC), 3-phenylpropionate/cinnamic acid dioxygenase ferredoxin--NAD(+) reductase component (hcaD), 3-phenylpropionate/cinnamic acid dioxygenase subunit alpha (hcaE), 3-phenylpropionate/cinnamic acid dioxygenase subunit beta (hcaF)
6. Cis-3-(3-carboxyethyl)-3,5-cyclohexadiene-1,2-diol + NAD => 2-Hydroxy-3-(4-hydroxyphenyl)propenoic acid + NADH + Hydrogen Ion; enzyme: 3-phenylpropionate-dihydrodiol/cinnamic acid-dihydrodiol dehydrogenase (hcaB)
7. 4-hydroxy-2-oxopentanoate + 4-Hydroxy-2-oxopentanoate => Pyruvic acid + Acetaldehyde; enzyme: 4-hydroxy-2-oxovalerate aldolase (mhpE)
8. Acetaldehyde + Coenzyme A + NAD => Hydrogen Ion + NADH + Acetyl-CoA; enzyme: Acetaldehyde dehydrogenase (mhpF)
9. 2 Pyruvic acid => 2-Acetolactate + Carbon dioxide (R00006; PMID 22102590); enzyme: Acetolactate synthase isozyme 1 large subunit (ilvB), Acetolactate synthase isozyme 1 small subunit (ilvN), Acetolactate synthase isozyme 2 large subunit (ilvG), Acetolactate synthase isozyme 2 small subunit (ilvM), Acetolactate synthase isozyme 3 large subunit (ilvI), Acetolactate synthase isozyme 3 small subunit (ilvH)
10. 2-Acetolactate + Carbon dioxide <=> 2 Pyruvic acid (R00006; PMID 22102590); enzyme: Acetolactate synthase isozyme 1 large subunit (ilvB), Acetolactate synthase isozyme 1 small subunit (ilvN), Acetolactate synthase isozyme 2 large subunit (ilvG), Acetolactate synthase isozyme 2 small subunit (ilvM), Acetolactate synthase isozyme 3 large subunit (ilvI), Acetolactate synthase isozyme 3 small subunit (ilvH)